Organism: Novosphingobium aromaticivorans (strain ATCC 700278 / DSM 12444 / CCUG 56034 / CIP 105152 / NBRC 16084 / F199)

Sub-pathway: CoA from (R)-pantothenate
Step 1 of 5: Type III pantothenate kinase, gene coaX (Saro_2285), UniProt Q2G601, EC 2.7.1.33
  (R)-pantothenate + ATP = (R)-4'-phosphopantothenate + ADP + H(+) [RHEA:16373]
  Cofactors: NH4(+), K(+)
  Location: Cytoplasm
  Evidence for the pathway: by sequence model
Step 5 of 5: Dephospho-CoA kinase, gene coaE (Saro_0114), UniProt Q2GC60, EC 2.7.1.24
  3'-dephospho-CoA + ATP = ADP + CoA + H(+) [RHEA:18245]
  Location: Cytoplasm
  Evidence for the pathway: by sequence model

Pathway: coenzyme A biosynthesis (cofactor biosynthesis) in Novosphingobium aromaticivorans (strain ATCC 700278 / DSM 12444 / CCUG 56034 / CIP 105152 / NBRC 16084 / F199).
